Reaction: (9Z)-octadecenoate (MNXM1364393) + 1,2-Diacyl-sn-glycerol (1-hexadecanoyl,2-(9Z)-octadecenoyl, 16:0/18:1(9Z)) (MNXM145574) = Triacylglycerol (16:0/18:1(9Z)/18:1(9Z)) (MNXM728557) + H2O (WATER)
Not balanced or not checked.
Compounds:
- (9Z)-octadecenoate (MNXM1364393; chebi:30823), C18H33O2, charge -1, SMILES CCCCCCCC/C=C\CCCCCCCC(=O)[O-]
- 1,2-Diacyl-sn-glycerol (1-hexadecanoyl,2-(9Z)-octadecenoyl, 16:0/18:1(9Z)) (MNXM145574; biggM:12dgr1601819Z)
- Triacylglycerol (16:0/18:1(9Z)/18:1(9Z)) (MNXM728557; seedM:cpd30572)
- H2O (WATER; mnx:WATER), H2O, charge 0, SMILES [H]O[H]

The same reaction in each source database:
- ModelSEED: H2O + Triacylglycerol (16:0/18:1(9Z)/18:1(9Z)) = H+ + 1,2-Diacyl-sn-glycerol (1-hexadecanoyl,2-(9Z)-octadecenoyl, 16:0/18:1(9Z)) + octadecenoate (18:1(9Z))

Names: triacylglycerol acylhydrolase (16:0/18:1(9Z)/18:1(9Z)); R_TAGAH1601819Z1819Z

Source identifiers: ModelSEED rxn35102
MetaNetX MNXR180842
